Organism: Homo sapiens
Assembly: Heterodimer

Components:
1. ITGB1 (Integrin beta-1, UniProt P05556), 1 copy
2. ITGA5 (Integrin alpha-5, UniProt P08648), 1 copy

Ligands: Fibronectin (P02751)
Reactome: R-HSA-202730
PDB structures: 4wjk, 7nxd, 3vi3
EMDB maps: EMD-12637
ChEMBL targets: CHEMBL2095226
hu.MAP: huMAP3_05466.1
Evidence: physical interaction evidence used in manual assertion (ECO:0000353); intact:EBI-26987514
References: PMID 19693543, PMID 12297042

Complex: Integrin alpha5-beta1 complex
Complex Portal accession: CPX-1794
Also called: alpha-5/beta-1 integrin complex; alpha5-beta1 integrin complex

Cell adhesion, bi-directional signaling receptor which functions as a link between the extra-cellular matrix and the cytoskeleton. Receptor for fibronectin and fibrinogen which its binds via the sequence R-G-D in the ligand.

Properties: The alpha subunit is composed of an heavy and a light chain linked by a disulfide bond. The ligand-binding site forms in a region at the intersection of the integrin alpha-chain beta-propeller and the betaI domain, with the alpha chain being central in determining ligand specificity.

Gene Ontology: integrin alpha5-beta1 complex (GO:0034674); integrin-mediated signaling pathway (GO:0007229); transmembrane signaling receptor activity (GO:0004888); cell-matrix adhesion (GO:0007160); wound healing, spreading of epidermal cells (GO:0035313)